A compound

## Properties
- Formula: C16H12O3
- Exact mass: 252.0786
- Mol weight: 252.26

Name of this compound: 1-[2-(4-Hydroxyphenyl)-1-benzofuran-3-yl]ethanone
KEGG compound C15111
Also called: 2-(4-Hydroxyphenyl)-3-benzofuranyl methyl ketone

## Cross-references
- PubChem: 17396108
- ChEBI: 79630
- NIKKAJI: J2.793.015H
